Class: enzyme

Ligands:
1. AMG28 (inhibitor, inhibition; pIC50 8.7; human; PMID 36111834)
2. RMC-113 (inhibitor, binding; pKd 6.4; human; PMID 40640184)
3. RMC-113 (inhibitor, inhibition; pIC50 8.1; human; PMID 40640184)
4. apilimod (inhibitor, inhibition; pIC50 7.8; human; PMID 23890009)
5. apilimod (inhibitor, inhibition; pKd 7.2; human; PMID 23890009)
6. compound 17 [PMID: 36111834] (inhibitor, inhibition; pIC50 8.2; human; PMID 36111834)
7. compound 17 [PMID: 36111834] (inhibitor, inhibition; pIC50 8.4; human; PMID 36111834)

Target: phosphoinositide kinase, FYVE-type zinc finger containing
Family: 1-phosphatidylinositol-3-phosphate 5-kinase family
Genes: human PIKFYVE; mouse Pikfyve; rat Pikfyve